Reaction: O2 + 2'-Aminobiphenyl-2,3-diol <-> 2-Hydroxy-6-oxo-(2'-aminophenyl)-hexa-2,4-dienoate (SABIO-RK)